Protein: SLBP (stem-loop histone mRNA binding protein)
Species: Homo sapiens
Database: PhosphoSitePlus regulatory sites
Protein type: RNA-binding
UniProt: Q14493

Modified sites with a known effect (6):
- S20 phosphorylation: SRCDGDAsPPSPARW | function: protein degradation; ubiquitination | PMID 22907757
- S23 phosphorylation: DGDASPPsPARWSLG | function: protein degradation; ubiquitination | PMID 22907757
- T61 phosphorylation: ERRPESFtTPEGPKP | function: protein degradation; molecular association, regulation | protein binding: CUL4A (induced); WDR23 (induced) | PMID 12588979; 18490441; 27254819
- T62 phosphorylation: RRPESFTtPEGPKPR | function: protein degradation; molecular association, regulation; phosphorylation | process: apoptosis, inhibited | protein binding: CUL4A (induced); WDR23 (induced) | note: degradation is essential for the viability of cells | PMID 12588979; 18490441; 27254819
- K156 ubiquitylation: IAYDRYIkEVPRHLR | domain SLBP_RNA_bind | process: cell cycle regulation; RNA splicing, induced; chromatin organization, altered; cell growth, induced | note: regulation of histone mRNA processing, DNA replication during S-phase | PMID 27203182
- T171 phosphorylation: QPGIHPKtPNKFKKY | domain SLBP_RNA_bind | function: molecular association, regulation; intracellular localization; protein conformation | protein binding: SLBP (disrupted); PIN1 (induced) | other binding: RNA (induced) | note: crystal structure of human T171 phosphorylated SLBP | PMID 16492733; 22907757; 23286197; 25002523
